Text mining of the figure suggests these Homo sapiens genes: NLRX1, MAVS, TRAF6, TRAF2, TRAF3, TRADD, FADD, TBK1, IRF3

Caption: RIG-I signaling pathway. Color codes are as in .
Paper: SARS-CoV-2 Proteins Exploit Host’s Genetic and Epigenetic Mediators for the Annexation of Key Host Signaling Pathways. Md. Abdullah-Al-Kamran Khan, et al. Front Mol Biosci. 2020;7:598583. PMC7872968, Figure 8
Pathway figure: RIG-I signaling pathway
